Lamc1
Organism: Mus musculus
Protein name: Laminin subunit gamma-1

Ligands in cell-cell communication lists:
1. Dag1 (Dystroglycan 1): listed by Baccin 2020; ecm ligand; curators' verdict: correct; PMID 1741056